MNXR95592: AGPAT1 18 1 18 1

Reaction: (9Z)-octadecenoyl-CoA + Alpha hs 18 1 = Phosphatidic acid (homo sapiens, C18:1, C18:1) + CoA
Not balanced or not checked.

The same reaction in each source database:
- BiGG AGPAT1_18_1_18_1 (AGPAT1 18 1 18 1): Coenzyme A + Phosphatidic acid (homo sapiens, C18:1, C18:1) = Octadecenoyl-CoA (n-C18:1CoA) + Alpha hs 18 1[c]
